A KEGG ortholog group

## Functional classification
- KEGG Orthology (KO) > Brite Hierarchies > Protein families: genetic information processing > Ubiquitin system
- Enzymes > 2. Transferases > 2.3  Acyltransferases > 2.3.2  Aminoacyltransferases > 2.3.2.27  RING-type E3 ubiquitin transferase
- Ubiquitin system > Ubiquitin ligases (E3) > Single Ring-finger type E3 > Other single Ring-finger type E3

Name of this ortholog: E3 ubiquitin-protein ligase RNF149
KEGG ortholog K15704
Symbol: RNF149
EC: 2.3.2.27

## Genes in model organisms
- Homo sapiens (human): RNF149
- Mus musculus (house mouse): Rnf149
- Rattus norvegicus (rat): Rnf149

## References
- Hong SW et al. Ring finger protein 149 is an E3 ubiquitin ligase active on wild-type v-Raf murine sarcoma viral oncogene homolog B1 (BRAF). J Biol Chem 287:24017-25 (2012) PMID:22628551
